Alanine and Aspartate Metabolism in Saccharomyces cerevisiae S288C
Subsystem of iMM904, a genome-scale metabolic model of Saccharomyces cerevisiae S288C. It holds 9 reactions and 11 genes.

- 2-Oxoglutarate + L-Alanine <=> L-Glutamate + Pyruvate in the cytosol. L-alanine transaminase (EC 2.6.1.2), encoded by ALT2 [YDR111C].
- 2-Oxoglutarate + L-Aspartate <=> L-Glutamate + Oxaloacetate in the cytosol. Aspartate transaminase (EC 2.6.1.1), encoded by AAT2 [YLR027C].
- 2-Oxoglutarate + L-Alanine <=> L-Glutamate + Pyruvate in the mitochondria. L alanine transaminase  mitochondrial (EC 2.6.1.2), encoded by ALT1 [YLR089C].
- 2-Oxoglutarate + L-Aspartate <=> L-Glutamate + Oxaloacetate in the mitochondria. Aspartate transaminase (EC 2.6.1.1), encoded by AAT1 [YKL106W].
- L-Aspartate + ATP + L-Glutamine + H2O => AMP + L-Asparagine + L-Glutamate + H+ + Diphosphate in the cytosol. Asparagine synthase (glutamine-hydrolysing) (EC 6.3.5.4), encoded by YML096W or ASN2 [YGR124W] or ASN1 [YPR145W].
- L-Aspartate + ATP => 4-Phospho-L-aspartate + ADP in the cytosol. Aspartate kinase (EC 2.7.2.4), encoded by HOM3 [YER052C].
- 4-Phospho-L-aspartate + H+ + NADPH => L-Aspartate 4-semialdehyde + NADP+ + Phosphate in the cytosol. Aspartate-semialdehyde dehydrogenase (EC 1.2.1.11), encoded by HOM2 [YDR158W].
- 2-Oxoglutarate + L-Aspartate <=> L-Glutamate + Oxaloacetate in the peroxisome/glyoxysome. Aspartate transaminase  peroxisomal (EC 2.6.1.1), encoded by AAT2 [YLR027C].
- S-Adenosyl-L-methionine + L-Homocysteine => S-Adenosyl-L-homocysteine + H+ + L-Methionine in the cytosol. Homocysteine S-methyltransferase (EC 2.1.1.10), encoded by SAM4 [YPL273W] or MHT1 [YLL062C].

Genes: ALT2, ALT1, HOM2, YML096W, ASN2, ASN1, HOM3, AAT2, AAT1, SAM4, MHT1